Caption: Signaling pathway of ferroptosis in cardiomyocytes. The defining characteristics of ferroptosis are 1) iron dependency 2), disturbances in glutathione (GSH) and glutathione peroxidase 4 (GPX4)-mediated redox balance, and 3) lipid peroxidation. Pointed arrowheads indicate transport, products, or activation. Blunt arrowheads indicate inhibition. Red arrows indicate ferroptotic activity or features that promote ferroptosis. Blue arrows indicate processes that inhibit ferroptosis. GSSG, glutathione disulfate; ROS, reactive oxygen species; RSL3, Ras-selective lethal 3.
Paper: Guidelines for evaluating myocardial cell death. Paras K. Mishra, et al. Am J Physiol Heart Circ Physiol. 2019 Nov 1;317(5):H891-H922. PMC6879915, Fig. 5
Pathway figure: Signaling pathway of ferroptosis in cardiomyocytes
